One subsystem of iSBO_1134, a genome-scale metabolic model of Shigella boydii Sb227: 283 reactions and 182 genes (part 1 of 2).

reaction | equation | compartment | EC | gene rule | PMID
1,2 diacylglycerol transport via flipping (periplasm to cytoplasm, n-C12:0) | 1,2-Diacyl-sn-glycerol (didodecanoyl, n-C12:0) [periplasm] → 1,2-Diacyl-sn-glycerol (didodecanoyl, n-C12:0) [cytosol] | several | - | - | -
1,2 diacylglycerol transport via flipping (periplasm to cytoplasm, n-C14:0) | 1,2-Diacyl-sn-glycerol (ditetradecanoyl, n-C14:0) [periplasm] → 1,2-Diacyl-sn-glycerol (ditetradecanoyl, n-C14:0) [cytosol] | several | - | - | -
1,2 diacylglycerol transport via flipping (periplasm to cytoplasm, n-C14:1) | 1,2-Diacyl-sn-glycerol (ditetradec-7-enoyl, n-C14:1) [periplasm] → 1,2-Diacyl-sn-glycerol (ditetradec-7-enoyl, n-C14:1) [cytosol] | several | - | - | -
1,2 diacylglycerol transport via flipping (periplasm to cytoplasm, n-C16:0) | 1,2-Diacyl-sn-glycerol (dihexadecanoyl, n-C16:0) [periplasm] → 1,2-Diacyl-sn-glycerol (dihexadecanoyl, n-C16:0) [cytosol] | several | - | - | -
1,2 diacylglycerol transport via flipping (periplasm to cytoplasm, n-C16:1) | 1,2-Diacyl-sn-glycerol (dihexadec-9-enoyl, n-C16:1) [periplasm] → 1,2-Diacyl-sn-glycerol (dihexadec-9-enoyl, n-C16:1) [cytosol] | several | - | - | -
1,2 diacylglycerol transport via flipping (periplasm to cytoplasm, n-C18:0) | 1,2-Diacyl-sn-glycerol (dioctadecanoyl, n-C18:0) [periplasm] → 1,2-Diacyl-sn-glycerol (dioctadecanoyl, n-C18:0) [cytosol] | several | - | - | -
1,2 diacylglycerol transport via flipping (periplasm to cytoplasm, n-C18:1) | 1,2-Diacyl-sn-glycerol (dioctadec-11-enoyl, n-C18:1) [periplasm] → 1,2-Diacyl-sn-glycerol (dioctadec-11-enoyl, n-C18:1) [cytosol] | several | - | - | -
(R)-Propane-1,2-diol facilitated transport (periplasm) | (R)-Propane-1,2-diol [periplasm] ⇌ (R)-Propane-1,2-diol [cytosol] | several | - | - | -
(S)-Propane-1,2-diol facilitated transport (periplasm) | (S)-Propane-1,2-diol [periplasm] ⇌ (S)-Propane-1,2-diol [cytosol] | several | - | - | -
2,3-diaminopropionate transport in via proton symport | 2,3-diaminopropionate [periplasm] + H+ [periplasm] → 2,3-diaminopropionate [cytosol] + H+ [cytosol] | several | - | - | -
2-Acyl-sn-glycero-3-phosphatidate (n-C12:0) transporter via facilitated diffusion (periplasm) | 2-dodecanoyl-sn-glycerol 3-phosphate [periplasm] → 2-dodecanoyl-sn-glycerol 3-phosphate [cytosol] | several | - | ygeD [SBO_2727] | -
2-Acyl-sn-glycero-3-phosphatidate (n-C14:0) transporter via facilitated diffusion (periplasm) | 2-tetradecanoyl-sn-glycerol 3-phosphate [periplasm] → 2-tetradecanoyl-sn-glycerol 3-phosphate [cytosol] | several | - | ygeD [SBO_2727] | -
2-Acyl-sn-glycero-3-phosphatidate (n-C14:1) transporter via facilitated diffusion (periplasm) | 2-tetradec-7-enoyl-sn-glycerol 3-phosphate [periplasm] → 2-tetradec-7-enoyl-sn-glycerol 3-phosphate [cytosol] | several | - | ygeD [SBO_2727] | -
2-Acyl-sn-glycero-3-phosphatidate (n-C16:0) transporter via facilitated diffusion (periplasm) | 2-hexadecanoyl-sn-glycerol 3-phosphate [periplasm] → 2-hexadecanoyl-sn-glycerol 3-phosphate [cytosol] | several | - | ygeD [SBO_2727] | -
2-Acyl-sn-glycero-3-phosphatidate (n-C16:1) transporter via facilitated diffusion (periplasm) | 2-hexadec-9-enoyl-sn-glycerol 3-phosphate [periplasm] → 2-hexadec-9-enoyl-sn-glycerol 3-phosphate [cytosol] | several | - | ygeD [SBO_2727] | -
2-Acyl-sn-glycero-3-phosphatidate (n-C18:0) transporter via facilitated diffusion (periplasm) | 2-octadecanoyl-sn-glycerol 3-phosphate [periplasm] → 2-octadecanoyl-sn-glycerol 3-phosphate [cytosol] | several | - | ygeD [SBO_2727] | -
2-Acyl-sn-glycero-3-phosphatidate (n-C18:1) transporter via facilitated diffusion (periplasm) | 2-octadec-11-enoyl-sn-glycerol 3-phosphate [periplasm] → 2-octadec-11-enoyl-sn-glycerol 3-phosphate [cytosol] | several | - | ygeD [SBO_2727] | -
2-Acyl-sn-glycero-3-phosphoethanolamine (n-C12:0) transporter via facilitated diffusion (periplasm) | 2-Acyl-sn-glycero-3-phosphoethanolamine (n-C12:0) [periplasm] → 2-Acyl-sn-glycero-3-phosphoethanolamine (n-C12:0) [cytosol] | several | - | ygeD [SBO_2727] | -
2-Acyl-sn-glycero-3-phosphoethanolamine (n-C14:0) transporter via facilitated diffusion (periplasm) | 2-Acyl-sn-glycero-3-phosphoethanolamine (n-C14:0) [periplasm] → 2-Acyl-sn-glycero-3-phosphoethanolamine (n-C14:0) [cytosol] | several | - | ygeD [SBO_2727] | -
2-Acyl-sn-glycero-3-phosphoethanolamine (n-C14:1) transporter via facilitated diffusion (periplasm) | 2-Acyl-sn-glycero-3-phosphoethanolamine (n-C14:1) [periplasm] → 2-Acyl-sn-glycero-3-phosphoethanolamine (n-C14:1) [cytosol] | several | - | ygeD [SBO_2727] | -
2-Acyl-sn-glycero-3-phosphoethanolamine (n-C16:0) transporter via facilitated diffusion (periplasm) | 2-Acyl-sn-glycero-3-phosphoethanolamine (n-C16:0) [periplasm] → 2-Acyl-sn-glycero-3-phosphoethanolamine (n-C16:0) [cytosol] | several | - | ygeD [SBO_2727] | -
2-Acyl-sn-glycero-3-phosphoethanolamine (n-C16:1) transporter via facilitated diffusion (periplasm) | 2-Acyl-sn-glycero-3-phosphoethanolamine (n-C16:1) [periplasm] → 2-Acyl-sn-glycero-3-phosphoethanolamine (n-C16:1) [cytosol] | several | - | ygeD [SBO_2727] | -
2-Acyl-sn-glycero-3-phosphoethanolamine (n-C18:0) transporter via facilitated diffusion (periplasm) | 2-Acyl-sn-glycero-3-phosphoethanolamine (n-C18:0) [periplasm] → 2-Acyl-sn-glycero-3-phosphoethanolamine (n-C18:0) [cytosol] | several | - | ygeD [SBO_2727] | -
2-Acyl-sn-glycero-3-phosphoethanolamine (n-C18:1) transporter via facilitated diffusion (periplasm) | 2-Acyl-sn-glycero-3-phosphoethanolamine (n-C18:1) [periplasm] → 2-Acyl-sn-glycero-3-phosphoethanolamine (n-C18:1) [cytosol] | several | - | ygeD [SBO_2727] | -
2-Acyl-sn-glycero-3-phosphoglycerol (n-C12:0) transporter via facilitated diffusion (periplasm) | 2-Acyl-sn-glycero-3-phosphoglycerol (n-C12:0) [periplasm] → 2-Acyl-sn-glycero-3-phosphoglycerol (n-C12:0) [cytosol] | several | - | ygeD [SBO_2727] | -
2-Acyl-sn-glycero-3-phosphoglycerol (n-C14:0) transporter via facilitated diffusion (periplasm) | 2-Acyl-sn-glycero-3-phosphoglycerol (n-C14:0) [periplasm] → 2-Acyl-sn-glycero-3-phosphoglycerol (n-C14:0) [cytosol] | several | - | ygeD [SBO_2727] | -
2-Acyl-sn-glycero-3-phosphoglycerol (n-C14:1) transporter via facilitated diffusion (periplasm) | 2-Acyl-sn-glycero-3-phosphoglycerol (n-C14:1) [periplasm] → 2-Acyl-sn-glycero-3-phosphoglycerol (n-C14:1) [cytosol] | several | - | ygeD [SBO_2727] | -
2-Acyl-sn-glycero-3-phosphoglycerol (n-C16:0) transporter via facilitated diffusion (periplasm) | 2-Acyl-sn-glycero-3-phosphoglycerol (n-C16:0) [periplasm] → 2-Acyl-sn-glycero-3-phosphoglycerol (n-C16:0) [cytosol] | several | - | ygeD [SBO_2727] | -
2-Acyl-sn-glycero-3-phosphoglycerol (n-C16:1) transporter via facilitated diffusion (periplasm) | 2-Acyl-sn-glycero-3-phosphoglycerol (n-C16:1) [periplasm] → 2-Acyl-sn-glycero-3-phosphoglycerol (n-C16:1) [cytosol] | several | - | ygeD [SBO_2727] | -
2-Acyl-sn-glycero-3-phosphoglycerol (n-C18:0) transporter via facilitated diffusion (periplasm) | 2-Acyl-sn-glycero-3-phosphoglycerol (n-C18:0) [periplasm] → 2-Acyl-sn-glycero-3-phosphoglycerol (n-C18:0) [cytosol] | several | - | ygeD [SBO_2727] | -
2-Acyl-sn-glycero-3-phosphoglycerol (n-C18:1) transporter via facilitated diffusion (periplasm) | 2-Acyl-sn-glycero-3-phosphoglycerol (n-C18:1) [periplasm] → 2-Acyl-sn-glycero-3-phosphoglycerol (n-C18:1) [cytosol] | several | - | ygeD [SBO_2727] | -
N-Acetyl-D-glucosamine transport via PEP:Pyr PTS  (periplasm) | N-Acetyl-D-glucosamine [periplasm] + Phosphoenolpyruvate [cytosol] → N-Acetyl-D-glucosamine 6-phosphate [cytosol] + Pyruvate [cytosol] | several | - | (crr [SBO_2441] and ptsG [SBO_1962] and ptsH [SBO_2439] and ptsI [SBO_2440]) or (nagE [SBO_0541] and ptsH [SBO_2439] and ptsI [SBO_2440]) | -
Pyruvate reversible transport via proton symport (periplasm) | H+ [periplasm] + Pyruvate [periplasm] ⇌ H+ [cytosol] + Pyruvate [cytosol] | several | - | - | -
N-acetyl-D-mannosamine transport via PTS  (periplasm) | N-Acetyl-D-mannosamine [periplasm] + Phosphoenolpyruvate [cytosol] → N-Acetyl-D-mannosamine 6-phosphate [cytosol] + Pyruvate [cytosol] | several | - | manX [SBO_1229] and manY [SBO_1230] and manZ [SBO_1231] and ptsH [SBO_2439] and ptsI [SBO_2440] | -
N-acetylmuramate transport via PEP:Pyr PTS (periplasm) | N-Acetylmuramate [periplasm] + Phosphoenolpyruvate [cytosol] → N-acetylmuramate 6-phosphate [cytosol] + Pyruvate [cytosol] | several | - | crr [SBO_2441] and SBO_2454 and ptsH [SBO_2439] and ptsI [SBO_2440] | -
N-acetylneuraminate proton symport (periplasm) | N-Acetylneuraminate [periplasm] + H+ [periplasm] → N-Acetylneuraminate [cytosol] + H+ [cytosol] | several | - | nanT [SBO_3165] | -
5-Methylthio-D-ribose transport via proton symport (periplasm) | 5-Methylthio-D-ribose [cytosol] + H+ [cytosol] → 5-Methylthio-D-ribose [periplasm] + H+ [periplasm] | several | - | - | -
O-Acetyl-L-serine export via facilitated transport | O-Acetyl-L-serine [cytosol] → O-Acetyl-L-serine [periplasm] | several | - | yfiK [SBO_2610] | -
Acetate reversible transport via proton symport (periplasm) | Acetate [periplasm] + H+ [periplasm] ⇌ Acetate [cytosol] + H+ [cytosol] | several | - | - | -
Na+/Acetate symport (periplasm) | Acetate [periplasm] + Sodium [periplasm] → Acetate [cytosol] + Sodium [cytosol] | several | - | yjcG [SBO_4098] | -
Adenine transport via proton symport (reversible) (periplasm) | Adenine [periplasm] + H+ [periplasm] ⇌ Adenine [cytosol] + H+ [cytosol] | several | - | yicE [SBO_3723] or yieG [SBO_3661] | -
Acetaldehyde reversible transport (periplasm) | Acetaldehyde [periplasm] ⇌ Acetaldehyde [cytosol] | several | - | none (spontaneous) | -
Adenosine transport in via proton symport (periplasm) | Adenosine [periplasm] + H+ [periplasm] → Adenosine [cytosol] + H+ [cytosol] | several | - | nupG [SBO_3026] or nupC [SBO_2418] | -
Adenosylcobalamin transport via ABC system (periplasm) | Adenosylcobalamin [periplasm] + ATP [cytosol] + H2O [cytosol] → Adenosylcobalamin [cytosol] + ADP [cytosol] + H+ [cytosol] + Phosphate [cytosol] | several | - | btuC [SBO_1417] and btuD [SBO_1419] and yadT [SBO_0147] | -
2-oxoglutarate reversible transport via symport (periplasm) | 2-Oxoglutarate [periplasm] + H+ [periplasm] ⇌ 2-Oxoglutarate [cytosol] + H+ [cytosol] | several | - | kgtP [SBO_2619] | -
D-alanyl-D-alanine (DalaDala) transport via ABC system (periplasm) | D-Alanyl-D-alanine [periplasm] + ATP [cytosol] + H2O [cytosol] → ADP [cytosol] + D-Alanyl-D-alanine [cytosol] + H+ [cytosol] + Phosphate [cytosol] | several | - | SBO_1570 and SBO_1571 and SBO_1572 and SBO_1573 and SBO_1574 | -
Aerobactin transport via ABC system (periplasm) | Aerobactin [periplasm] + ATP [cytosol] + H2O [cytosol] → ADP [cytosol] + Aerobactin [cytosol] + H+ [cytosol] + Phosphate [cytosol] | several | - | fhuB [SBO_0142] and fhuC [SBO_0140] and fhuD [SBO_0141] | -
L-alanine transport via ABC system (periplasm) | L-Alanine [periplasm] + ATP [cytosol] + H2O [cytosol] → ADP [cytosol] + L-Alanine [cytosol] + H+ [cytosol] + Phosphate [cytosol] | several | - | livF [SBO_3449] and livG [SBO_3450] and livH [SBO_3452] and livJ [SBO_3457] and livM [SBO_3451] | -
L-alanine transport in via proton symport (periplasm) | L-Alanine [periplasm] + H+ [periplasm] ⇌ L-Alanine [cytosol] + H+ [cytosol] | several | - | - | -
L-alanine transport in via proton symport (periplasm) | L-Alanine [periplasm] + H+ [periplasm] → L-Alanine [cytosol] + H+ [cytosol] | several | - | cycA [SBO_4235] | -
3-hydroxypropionate transport via proton symport (periplasm) | 3-Hydroxypropanoate [cytosol] + H+ [cytosol] → 3-Hydroxypropanoate [periplasm] + H+ [periplasm] | several | - | - | -
Arbutin transport via PEP:Pyr PTS (periplasm) | Arbutin [periplasm] + Phosphoenolpyruvate [cytosol] → Arbutin 6-phosphate [cytosol] + Pyruvate [cytosol] | several | - | ascF [SBO_2803] and ptsH [SBO_2439] and ptsI [SBO_2440] | -
L-arabinose transport via proton antiport (periplasm) | L-Arabinose [cytosol] + H+ [periplasm] → L-Arabinose [periplasm] + H+ [cytosol] | several | - | ydeA [SBO_1646] | -
L-ascorbate transport via PEP:Pyr PTS (periplasm) | L-Ascorbate [periplasm] + Phosphoenolpyruvate [cytosol] → L-ascorbate-6-phosphate [cytosol] + Pyruvate [cytosol] | several | - | ptsH [SBO_2439] and ptsI [SBO_2440] and ptxA [SBO_4260] and sgaB [SBO_4261] and sgaT [SBO_4262] | -
L-asparagine transport via ABC system (periplasm) | L-Asparagine [periplasm] + ATP [cytosol] + H2O [cytosol] → ADP [cytosol] + L-Asparagine [cytosol] + H+ [cytosol] + Phosphate [cytosol] | several | - | - | -
L-asparagine reversible transport via proton symport (periplasm) | L-Asparagine [periplasm] + H+ [periplasm] ⇌ L-Asparagine [cytosol] + H+ [cytosol] | several | - | ansP [SBO_1594] | -
Arsenite efflux via ATP hydrolysis (periplasm) | Arsenite [cytosol] + ATP [cytosol] + H2O [cytosol] → ADP [cytosol] + Arsenite [periplasm] + H+ [cytosol] + Phosphate [cytosol] | several | 3.6.3.16 | arsB [SBO_3500] | -
Cobinamide transport via ABC system (uptake, periplasm) | ATP [cytosol] + Cobinamide [periplasm] + H2O [cytosol] → ADP [cytosol] + Cobinamide [cytosol] + H+ [cytosol] + Phosphate [cytosol] | several | 3.6.3.33 | btuC [SBO_1417] and btuD [SBO_1419] and yadT [SBO_0147] | -
Cob(1)alamin transport via ABC system (periplasm) | ATP [cytosol] + Cob(I)alamin [periplasm] + H2O [cytosol] → ADP [cytosol] + Cob(I)alamin [cytosol] + H+ [cytosol] + Phosphate [cytosol] | several | 3.6.3.33 | btuC [SBO_1417] and btuD [SBO_1419] and yadT [SBO_0147] | -
L-aspartate transport via ABC system (periplasm) | L-Aspartate [periplasm] + ATP [cytosol] + H2O [cytosol] → ADP [cytosol] + L-Aspartate [cytosol] + H+ [cytosol] + Phosphate [cytosol] | several | 3.6.3.21 | ybeJ [SBO_0518] and gltJ [SBO_0517] and gltK [SBO_0516] and gltL [SBO_0515] | -
L-aspartate transport in via proton symport (periplasm) | L-Aspartate [periplasm] + H+ [periplasm] ⇌ L-Aspartate [cytosol] + H+ [cytosol] | several | - | - | -
Aspartate transport via proton symport (2 H) (periplasm) | L-Aspartate [periplasm] + 2 H+ [periplasm] → L-Aspartate [cytosol] + 2 H+ [cytosol] | several | - | dctA [SBO_3527] | -
L-asparate transport via proton symport (3 H) (periplasm) | L-Aspartate [periplasm] + 3 H+ [periplasm] → L-Aspartate [cytosol] + 3 H+ [cytosol] | several | - | dcuA [SBO_4318] or dcuB [SBO_4327] | -
L-aspartate transport in via proton symport (periplasm) | L-Aspartate [periplasm] + H+ [periplasm] → L-Aspartate [cytosol] + H+ [cytosol] | several | - | gltP [SBO_4108] | -
Beta-alanine transport in via proton symport (periplasm) | Beta-Alanine [periplasm] + H+ [periplasm] → Beta-Alanine [cytosol] + H+ [cytosol] | several | - | cycA [SBO_4235] | -
Choline transport via ABC system (periplasm) | ATP [cytosol] + Choline [periplasm] + H2O [cytosol] → ADP [cytosol] + Choline [cytosol] + H+ [cytosol] + Phosphate [cytosol] | several | - | yehW [SBO_1016] and yehX [SBO_1015] and yehY [SBO_1014] and yehZ [SBO_1013] | -
Choline transport via proton symport (periplasm) | Choline [periplasm] + H+ [periplasm] → Choline [cytosol] + H+ [cytosol] | several | - | yeaV [SBO_1287] | -
Biotin transport via proton symport (periplasm) | Biotin [periplasm] + H+ [periplasm] → Biotin [cytosol] + H+ [cytosol] | several | - | - | -
Butanesulfonate transport via ABC system (periplasm) | ATP [cytosol] + Butanesulfonate [periplasm] + H2O [cytosol] → ADP [cytosol] + Butanesulfonate [cytosol] + H+ [cytosol] + Phosphate [cytosol] | several | - | (ycbO [SBO_2227] and ssuB and ssuC) or (tauA [SBO_0259] and tauB [SBO_0260] and tauC [SBO_0261]) | -
Chitobiose transport via PEP:Pyr PTS (periplasm) | N,N'-diacetylchitobiose [periplasm] + Phosphoenolpyruvate [cytosol] → Diacetylchitobiose-6-phosphate [cytosol] + Pyruvate [cytosol] | several | - | ptsI [SBO_2440] | -
CO2 transporter via diffusion (periplasm) | CO2 [periplasm] ⇌ CO2 [cytosol] | several | - | none (spontaneous) | -
Deoxyguanosine transport in via proton symport (periplasm) | Deoxyguanosine [periplasm] + H+ [periplasm] → Deoxyguanosine [cytosol] + H+ [cytosol] | several | - | nupG [SBO_3026] | -
Coprogen transport via ABC system (periplasm) | ATP [cytosol] + Coprogen [periplasm] + H2O [cytosol] → ADP [cytosol] + Coprogen [cytosol] + H+ [cytosol] + Phosphate [cytosol] | several | - | fhuB [SBO_0142] and fhuC [SBO_0140] and fhuD [SBO_0141] | -
Dihydroxyacetone transport via facilitated diffusion (periplasm) | Dihydroxyacetone [periplasm] ⇌ Dihydroxyacetone [cytosol] | several | - | - | -
D-carnitine transport via ABC system (periplasm) | ATP [cytosol] + D-Carnitine [periplasm] + H2O [cytosol] → ADP [cytosol] + D-Carnitine [cytosol] + H+ [cytosol] + Phosphate [cytosol] | several | - | proV [SBO_2839] and proW [SBO_2838] and proX [SBO_2837] | -
D-carnitine outward transport (H+ antiport) | D-Carnitine [periplasm] + H+ [periplasm] ⇌ D-Carnitine [cytosol] + H+ [cytosol] | several | - | proP [SBO_4138] | -
L-carnitine transport via ABC system (periplasm) | ATP [cytosol] + L-Carnitine [periplasm] + H2O [cytosol] → ADP [cytosol] + L-Carnitine [cytosol] + H+ [cytosol] + Phosphate [cytosol] | several | - | proV [SBO_2839] and proW [SBO_2838] and proX [SBO_2837] | -
L-carnitine outward transport (H+ antiport) | L-Carnitine [periplasm] + H+ [periplasm] ⇌ L-Carnitine [cytosol] + H+ [cytosol] | several | - | proP [SBO_4138] | -
Crotonobetaine transport via ABC system (periplasm) | ATP [cytosol] + Crotonobetaine [periplasm] + H2O [cytosol] → ADP [cytosol] + Crotonobetaine [cytosol] + H+ [cytosol] + Phosphate [cytosol] | several | - | proV [SBO_2839] and proW [SBO_2838] and proX [SBO_2837] | -
Cronobetaine outward transport (H+ antiport) | Crotonobetaine [periplasm] + H+ [periplasm] ⇌ Crotonobetaine [cytosol] + H+ [cytosol] | several | - | proP [SBO_4138] | -
D-cysteine uptake via ABC system (periplasm) | ATP [cytosol] + D-Cysteine [periplasm] + H2O [cytosol] → ADP [cytosol] + D-Cysteine [cytosol] + H+ [cytosol] + Phosphate [cytosol] | several | - | - | -
Deoxyinosine transport in via proton symport (periplasm) | Deoxyinosine [periplasm] + H+ [periplasm] → Deoxyinosine [cytosol] + H+ [cytosol] | several | - | nupG [SBO_3026] | -
D-serine transport in via proton symport (periplasm) | H+ [periplasm] + D-Serine [periplasm] → H+ [cytosol] + D-Serine [cytosol] | several | - | cycA [SBO_4235] | -
Dimethyl sulfoxide transport via diffusion (periplasm) | Dimethyl sulfoxide [periplasm] ⇌ Dimethyl sulfoxide [cytosol] | several | - | none (spontaneous) | -
Cytidine transport in via proton symport (periplasm) | Cytidine [periplasm] + H+ [periplasm] → Cytidine [cytosol] + H+ [cytosol] | several | - | nupC [SBO_2418] or nupG [SBO_3026] | -
Deoxyuridine transport in via proton symport (periplasm) | Deoxyuridine [periplasm] + H+ [periplasm] → Deoxyuridine [cytosol] + H+ [cytosol] | several | - | nupG [SBO_3026] or nupC [SBO_2418] | -
D-lactate transport via proton symport (periplasm) | H+ [periplasm] + D-Lactate [periplasm] ⇌ H+ [cytosol] + D-Lactate [cytosol] | several | - | lldP [SBO_3608] | -
Ethanolamine transport in via proton symport | Ethanolamine [periplasm] + H+ [periplasm] → Ethanolamine [cytosol] + H+ [cytosol] | several | - | - | -
Ethanesulfonate transport via ABC system (periplasm) | ATP [cytosol] + Ethanesulfonate [periplasm] + H2O [cytosol] → ADP [cytosol] + Ethanesulfonate [cytosol] + H+ [cytosol] + Phosphate [cytosol] | several | - | ycbO [SBO_2227] and ssuB and ssuC | -
Ethanol reversible transport via diffusion (periplasm) | Ethanol [periplasm] ⇌ Ethanol [cytosol] | several | - | none (spontaneous) | -
Fructose-6-phosphate transport via phosphate antiport (periplasm) | D-Fructose 6-phosphate [periplasm] + 2 Phosphate [cytosol] → D-Fructose 6-phosphate [cytosol] + 2 Phosphate [periplasm] | several | - | uhpT [SBO_3703] | -
Deoxyadenosine transport in via proton symport (periplasm) | Deoxyadenosine [periplasm] + H+ [periplasm] → Deoxyadenosine [cytosol] + H+ [cytosol] | several | - | nupG [SBO_3026] or nupC [SBO_2418] | -
D-alanine transport in via proton symport (periplasm) | D-Alanine [periplasm] + H+ [periplasm] → D-Alanine [cytosol] + H+ [cytosol] | several | - | cycA [SBO_4235] | -
Formaldehyde transport via diffusion (periplasm) | Formaldehyde [periplasm] ⇌ Formaldehyde [cytosol] | several | - | none (spontaneous) | -
M-diaminopimelic acid ABC transport (periplasm) | Meso-2,6-Diaminoheptanedioate [periplasm] + ATP [cytosol] + H2O [cytosol] → Meso-2,6-Diaminoheptanedioate [cytosol] + ADP [cytosol] + H+ [cytosol] + Phosphate [cytosol] | several | - | - | -
Fructoselysine transport via proton symport (periplasm) | Fructoselysine [periplasm] + H+ [periplasm] → Fructoselysine [cytosol] + H+ [cytosol] | several | - | yhfM [SBO_3358] | -
Fructose transport via PEP:Pyr PTS (f6p generating) (periplasm) | D-Fructose [periplasm] + Phosphoenolpyruvate [cytosol] → D-Fructose 6-phosphate [cytosol] + Pyruvate [cytosol] | several | - | manX [SBO_1229] and manY [SBO_1230] and manZ [SBO_1231] and ptsH [SBO_2439] and ptsI [SBO_2440] | -
D-fructose transport via PEP:Pyr PTS (periplasm) | D-Fructose [periplasm] + Phosphoenolpyruvate [cytosol] → D-Fructose 1-phosphate [cytosol] + Pyruvate [cytosol] | several | - | fruA [SBO_2157] and fruB [SBO_2155] and ptsH [SBO_2439] and ptsI [SBO_2440] | -
Enterochelin transport (secretion) | Enterochelin [cytosol] + H+ [periplasm] → Enterochelin [periplasm] + H+ [cytosol] | several | - | ybdA [SBO_0452] | -
Fumarate transport via proton symport (2 H) (periplasm) | Fumarate [periplasm] + 2 H+ [periplasm] → Fumarate [cytosol] + 2 H+ [cytosol] | several | - | dctA [SBO_3527] | -
Fumarate transport via proton symport (3 H) (periplasm) | Fumarate [periplasm] + 3 H+ [periplasm] → Fumarate [cytosol] + 3 H+ [cytosol] | several | - | dcuA [SBO_4318] or dcuB [SBO_4327] or dcuC [SBO_0486] | -
Glucose-6-phosphate transport via phosphate antiport (periplasm) | D-Glucose 6-phosphate [periplasm] + 2 Phosphate [cytosol] → D-Glucose 6-phosphate [cytosol] + 2 Phosphate [periplasm] | several | - | uhpT [SBO_3703] | -
L-galactonate transport via proton symport (periplasm) | L-Galactonate [periplasm] + H+ [periplasm] → L-Galactonate [cytosol] + H+ [cytosol] | several | - | yjjL | -
D-galactarte transport via proton symport, reversible (periplasm) | D-Galactarate [periplasm] + H+ [periplasm] ⇌ D-Galactarate [cytosol] + H+ [cytosol] | several | - | SBO_2670 or garP | -
Galactitol transport via PEP:Pyr PTS (periplasm) | Galactitol [periplasm] + Phosphoenolpyruvate [cytosol] → Galactitol 1-phosphate [cytosol] + Pyruvate [cytosol] | several | - | gatA [SBO_0915] and gatB [SBO_0914] and gatC [SBO_0913] and ptsH [SBO_2439] and ptsI [SBO_2440] | -
D-galacturonate transport via proton symport, reversible (periplasm) | D-Galacturonate [periplasm] + H+ [periplasm] ⇌ D-Galacturonate [cytosol] + H+ [cytosol] | several | - | exuT [SBO_2954] | -
D-galactose transport via ABC system (periplasm) | ATP [cytosol] + D-Galactose [periplasm] + H2O [cytosol] → ADP [cytosol] + D-Galactose [cytosol] + H+ [cytosol] + Phosphate [cytosol] | several | 3.6.3.17 | mglA [SBO_2178] and mglB [SBO_2177] and mglC [SBO_2179] | -
D-galactose transport in via proton symport (periplasm) | D-Galactose [periplasm] + H+ [periplasm] → D-Galactose [cytosol] + H+ [cytosol] | several | - | galP [SBO_3047] | -
D-Glucosamine 6-phosphate transport via phosphate antiport (periplasm) | D-Glucosamine 6-phosphate [periplasm] + 2 Phosphate [cytosol] → D-Glucosamine 6-phosphate [cytosol] + 2 Phosphate [periplasm] | several | - | uhpT [SBO_3703] | -
D-glucosamine transport via PEP:Pyr PTS (periplasm) | D-Glucosamine [periplasm] + Phosphoenolpyruvate [cytosol] → D-Glucosamine 6-phosphate [cytosol] + Pyruvate [cytosol] | several | - | manX [SBO_1229] and manY [SBO_1230] and manZ [SBO_1231] and ptsH [SBO_2439] and ptsI [SBO_2440] | -
D-glucuronate transport via proton symport, reversible (periplasm) | D-Glucuronate [periplasm] + H+ [periplasm] ⇌ D-Glucuronate [cytosol] + H+ [cytosol] | several | - | kdgT [SBO_3927] or exuT [SBO_2954] | -
D-glucose transport via ABC system (periplasm) | ATP [cytosol] + D-Glucose [periplasm] + H2O [cytosol] → ADP [cytosol] + D-Glucose [cytosol] + H+ [cytosol] + Phosphate [cytosol] | several | 3.6.3.17 | mglA [SBO_2178] and mglB [SBO_2177] and mglC [SBO_2179] | -
D-glucose transport via PEP:Pyr PTS (periplasm) | D-Glucose [periplasm] + Phosphoenolpyruvate [cytosol] → D-Glucose 6-phosphate [cytosol] + Pyruvate [cytosol] | several | - | (crr [SBO_2441] and malX [SBO_1513] and ptsH [SBO_2439] and ptsI [SBO_2440]) or (crr [SBO_2441] and ptsG [SBO_1962] and ptsH [SBO_2439] and ptsI [SBO_2440]) or (manX [SBO_1229] and manY [SBO_1230] and manZ [SBO_1231] and ptsH [SBO_2439] and ptsI [SBO_2440]) | -
D-glucose transport in via proton symport (periplasm) | D-Glucose [periplasm] + H+ [periplasm] → D-Glucose [cytosol] + H+ [cytosol] | several | - | galP [SBO_3047] | -
L-glutamine transport via ABC system (periplasm) | ATP [cytosol] + L-Glutamine [periplasm] + H2O [cytosol] → ADP [cytosol] + L-Glutamine [cytosol] + H+ [cytosol] + Phosphate [cytosol] | several | 3.6.3.21 | glnH [SBO_0702] and glnP [SBO_0701] and glnQ [SBO_0700] | -
Deoxycytidine transport in via proton symport (periplasm) | Deoxycytidine [periplasm] + H+ [periplasm] → Deoxycytidine [cytosol] + H+ [cytosol] | several | - | nupC [SBO_2418] or nupG [SBO_3026] | -
2-dehydro-3-deoxy-D-gluconate transport via proton symport, reversible (periplasm) | 2-Dehydro-3-deoxy-D-gluconate [periplasm] + H+ [periplasm] ⇌ 2-Dehydro-3-deoxy-D-gluconate [cytosol] + H+ [cytosol] | several | - | kdgT [SBO_3927] | -
L-glutamate transport via ABC system (periplasm) | ATP [cytosol] + L-Glutamate [periplasm] + H2O [cytosol] → ADP [cytosol] + L-Glutamate [cytosol] + H+ [cytosol] + Phosphate [cytosol] | several | 3.6.3.21 | ybeJ [SBO_0518] and gltJ [SBO_0517] and gltK [SBO_0516] and gltL [SBO_0515] | -
4-aminobutyrate/glutamate antiport (periplasm) | 4-Aminobutanoate [cytosol] + L-Glutamate [periplasm] ⇌ 4-Aminobutanoate [periplasm] + L-Glutamate [cytosol] | several | - | xasA [SBO_1564] | -
4-aminobutyrate transport in via proton symport (periplasm) | 4-Aminobutanoate [periplasm] + H+ [periplasm] → 4-Aminobutanoate [cytosol] + H+ [cytosol] | several | - | gabP [SBO_2856] | -
L-glutamate transport via proton symport, reversible (periplasm) | L-Glutamate [periplasm] + H+ [periplasm] ⇌ L-Glutamate [cytosol] + H+ [cytosol] | several | - | gltP [SBO_4108] | -
D-gluconate transport via proton symport, reversible (periplasm) | D-Gluconate [periplasm] + H+ [periplasm] ⇌ D-Gluconate [cytosol] + H+ [cytosol] | several | - | gntU [SBO_3433] or gntT [SBO_3404] | -
Na+/glutamate symport (periplasm) | L-Glutamate [periplasm] + Sodium [periplasm] → L-Glutamate [cytosol] + Sodium [cytosol] | several | - | gltS [SBO_3724] | -
Glyceraldehyde facilitated diffusion (periplasm) | D-Glyceraldehyde [periplasm] ⇌ D-Glyceraldehyde [cytosol] | several | - | glpF [SBO_3944] | -
Glycine betaine transport via ABC system (periplasm) | ATP [cytosol] + Glycine betaine [periplasm] + H2O [cytosol] → ADP [cytosol] + Glycine betaine [cytosol] + H+ [cytosol] + Phosphate [cytosol] | several | - | yehW [SBO_1016] and yehX [SBO_1015] and yehY [SBO_1014] and yehZ [SBO_1013] | -
D-glucarate transport via proton symport, reversible (periplasm) | D-Glucarate [periplasm] + H+ [periplasm] ⇌ D-Glucarate [cytosol] + H+ [cytosol] | several | - | garP or SBO_2670 | -
Glycine betaine transport via proton symport (periplasm) | Glycine betaine [periplasm] + H+ [periplasm] → Glycine betaine [cytosol] + H+ [cytosol] | several | - | yeaV [SBO_1287] or proP [SBO_4138] | -
Glycine transport in via proton symport (periplasm) | Glycine [periplasm] + H+ [periplasm] → Glycine [cytosol] + H+ [cytosol] | several | - | cycA [SBO_4235] or yeaV [SBO_1287] | -
Glycine transport in via proton symport (periplasm) | Glycine [periplasm] + H+ [periplasm] ⇌ Glycine [cytosol] + H+ [cytosol] | several | - | - | -
Glycerol-3-phosphate : phosphate antiporter (periplasm) | Glycerol 3-phosphate [periplasm] + Phosphate [cytosol] → Glycerol 3-phosphate [cytosol] + Phosphate [periplasm] | several | - | glpT [SBO_2054] | -
D-glycerate transport via proton symport, reversible (periplasm) | (R)-Glycerate [periplasm] + H+ [periplasm] ⇌ (R)-Glycerate [cytosol] + H+ [cytosol] | several | - | SBO_2670 or garP | -
Glycolate transport via proton symport, reversible (periplasm) | Glycolate [periplasm] + H+ [periplasm] ⇌ Glycolate [cytosol] + H+ [cytosol] | several | - | lldP [SBO_3608] | -
Glycolate transport via sodium symport (periplasm) | Glycolate [periplasm] + Sodium [periplasm] → Glycolate [cytosol] + Sodium [cytosol] | several | - | yjcG [SBO_4098] | -
Glycerol transport via channel (periplasm) | Glycerol [cytosol] ⇌ Glycerol [periplasm] | several | - | glpF [SBO_3944] (can also be spontaneous) | -
Hydrogen transport diffusion (periplasm) | Hydrogen [periplasm] ⇌ Hydrogen [cytosol] | several | - | none (spontaneous) | -
Guanosine transport in via proton symport (periplasm) | Guanosine [periplasm] + H+ [periplasm] → Guanosine [cytosol] + H+ [cytosol] | several | - | nupG [SBO_3026] | -
L-isoleucine transport via ABC system (periplasm) | ATP [cytosol] + H2O [cytosol] + L-Isoleucine [periplasm] → ADP [cytosol] + H+ [cytosol] + L-Isoleucine [cytosol] + Phosphate [cytosol] | several | - | livF [SBO_3449] and livG [SBO_3450] and livH [SBO_3452] and livJ [SBO_3457] and livM [SBO_3451] | -
L-isoleucine reversible transport via proton symport (periplasm) | H+ [periplasm] + L-Isoleucine [periplasm] ⇌ H+ [cytosol] + L-Isoleucine [cytosol] | several | - | brnQ [SBO_0295] | -
Indole transport via proton symport, reversible (periplasm) | H+ [periplasm] + Indole [periplasm] ⇌ H+ [cytosol] + Indole [cytosol] | several | - | mtr [SBO_3221] | -
Guanine transport in via proton symport (periplasm) | Guanine [periplasm] + H+ [periplasm] → Guanine [cytosol] + H+ [cytosol] | several | - | yicE [SBO_3723] | -
Guanine transport via diffusion (periplasm) | Guanine [periplasm] ⇌ Guanine [cytosol] | several | - | - | -
Inosine transport in via proton symport (periplasm) | H+ [periplasm] + Inosine [periplasm] → H+ [cytosol] + Inosine [cytosol] | several | - | nupG [SBO_3026] | -
H2O transport via diffusion (periplasm) | H2O [periplasm] ⇌ H2O [cytosol] | several | - | aqpZ [SBO_0808] (can also be spontaneous) | -
H2s transport (periplasm) | Hydrogen sulfide [cytosol] → Hydrogen sulfide [periplasm] | several | - | none (spontaneous) | -
Isethionate transport via ABC system (periplasm) | ATP [cytosol] + H2O [cytosol] + Isethionic acid [periplasm] → ADP [cytosol] + H+ [cytosol] + Isethionic acid [cytosol] + Phosphate [cytosol] | several | - | (tauA [SBO_0259] and tauB [SBO_0260] and tauC [SBO_0261]) or (ycbO [SBO_2227] and ssuB and ssuC) | -
KDO(2)-lipid IV A transport via ABC system (periplasm) | ATP [cytosol] + H2O [cytosol] + KDO(2)-lipid IV(A) [cytosol] → ADP [cytosol] + H+ [cytosol] + KDO(2)-lipid IV(A) [periplasm] + Phosphate [cytosol] | several | - | msbA [SBO_2202] | -

Subsystem: Transport, Inner Membrane